Pathway: malonyl-CoA biosynthesis
Organism: Burkholderia mallei (strain NCTC 10229)

Class: Lipid metabolism

Sub-pathway: malonyl-CoA from acetyl-CoA
Step 1 of 1: Acetyl-coenzyme A carboxylase carboxyl transferase subunit alpha, gene accA (BMA10229_A3158), UniProt A2SAY0, EC 2.1.3.15
  N(6)-carboxybiotinyl-L-lysyl-[protein] + acetyl-CoA = N(6)-biotinyl-L-lysyl-[protein] + malonyl-CoA [RHEA:54728]
  Location: Cytoplasm
  Evidence for the pathway: by sequence model
